Organism: Homo sapiens (Human)

Member: Beta-1,3-galactosyltransferase 6, gene B3GALT6, UniProt Q96L58, EC 2.4.1.134
  3-O-(beta-D-galactosyl-(1->4)-beta-D-xylosyl)-L-seryl-[protein] + UDP-alpha-D-galactose => 3-O-(beta-D-galactosyl-(1->3)-beta-D-galactosyl-(1->4)-beta-D-xylosyl)-L-seryl-[protein] + UDP + H(+) [RHEA:11780] PMID:11551958, PMID:23664117
  Cofactors: Mn(2+)
  Location: Golgi apparatus, Golgi stack membrane; Single-pass type II membrane protein
  Evidence for the pathway: experimental (PMID:11551958)
Member: Dermatan-sulfate epimerase, gene DSE, UniProt Q9UL01, EC 5.1.3.19
  chondroitin 4'-sulfate = dermatan 4'-sulfate [RHEA:21084] PMID:16505484, PMID:19004833, PMID:7092807
  Cofactors: Mn(2+)
  Location: Endoplasmic reticulum membrane; Multi-pass membrane protein. Golgi apparatus membrane; Multi-pass membrane protein. Cytoplasmic vesicle membrane; Multi-pass membrane protein. Microsome membrane; Multi-pass membrane protein
  Evidence for the pathway: curator inference (PMID:16505484, PMID:19004833, PMID:7092807)
Member: Exostosin-like 2, gene EXTL2, UniProt Q9UBQ6, EC 2.4.1.223
  3-O-(beta-D-GlcA-(1->3)-beta-D-Gal-(1->3)-beta-D-Gal-(1->4)-beta-D-Xyl)-L-seryl-[protein] + UDP-N-acetyl-alpha-D-glucosamine = 3-O-(alpha-D-GlcNAc-(1->4)-beta-D-GlcA-(1->3)-beta-D-Gal-(1->3)-beta-D-Gal-(1->4)-beta-D-Xyl)-L-seryl-[protein] + UDP + H(+) [RHEA:16221]
  Cofactors: Mn(2+)
  Location: Endoplasmic reticulum membrane; Single-pass type II membrane protein. [Processed exostosin-like 2]: Secreted
  Function: Glycosyltransferase required for the biosynthesis of heparan-sulfate and responsible for the alternating addition of beta-1-4-linked glucuronic acid (GlcA) and alpha-1-4-linked N-acetylglucosamine (GlcNAc) units to nascent heparan sulfate chains.
Member: Exostosin-like 3, gene EXTL3, UniProt O43909, EC 2.4.1.223
  3-O-(beta-D-GlcA-(1->3)-beta-D-Gal-(1->3)-beta-D-Gal-(1->4)-beta-D-Xyl)-L-seryl-[protein] + UDP-N-acetyl-alpha-D-glucosamine = 3-O-(alpha-D-GlcNAc-(1->4)-beta-D-GlcA-(1->3)-beta-D-Gal-(1->3)-beta-D-Gal-(1->4)-beta-D-Xyl)-L-seryl-[protein] + UDP + H(+) [RHEA:16221] PMID:11390981, PMID:35676258, PMID:28132690, PMID:28148688
  Cofactors: Mn(2+)
  Location: Endoplasmic reticulum membrane; Single-pass type II membrane protein. Golgi apparatus. Cell membrane. Nucleus
  Function: Glycosyltransferase which regulates the biosynthesis of heparan sulfate (HS) (PubMed:28132690, PubMed:28148688). Initiates HS synthesis by transferring the first N-acetyl-alpha-D-glucosamine (alpha-GlcNAc) residue (GlcNAcT-I activity) to the tetrasaccharide linker (GlcA-Gal-Gal-Xyl-)Ser core linker (PubMed:11390981, PubMed:35676258). May also transfer alpha-GlcNAc residues during HS elongation (GlcNAcT-II activity) (PubMed:11390981, PubMed:35676258). Lacks glucuronyl transferase II (GlcAT-II) activity (PubMed:11390981, PubMed:35676258). Important for both skeletal development and hematopoiesis, through the formation of HS proteoglycans (HSPGs) (PubMed:11390981, PubMed:22727489, PubMed:28132690, PubMed:28148688, PubMed:35676258). Through the synthesis of HS, regulates postnatal pancreatic islet maturation and insulin secretion (By similarity).
  Function: Receptor for REG3A, REG3B and REG3G, induces the activation of downstream signaling pathways such as PI3K-AKT or RAS-RAF-MEK-ERK signaling pathway (PubMed:22727489, PubMed:27830702, PubMed:34099862). Required for the function of REG3A in regulating keratinocyte proliferation and differentiation (PubMed:22727489). Required for the inhibition of skin inflammation mediated by REG3A through the activation of PI3K-AKT-STAT3 pathway (PubMed:27830702). Required for the function of REG3A and REG3G in glucose tolerance in pancreas (PubMed:19158046). Expressed in microglia, is activated by nociceptor-derived REG3G in response to endotoxins, leading to the inhibition of kynurenine pathway to prevent endotoxic death (By similarity).
  Evidence for the pathway: experimental (PMID:28132690, PMID:28148688)
Member: D-glucuronyl C5-epimerase, gene GLCE, UniProt O94923, EC 5.1.3.17
  [heparosan-N-sulfate](n) = [heparan-N-sulfate](n) [RHEA:20197] PMID:20118238, PMID:22528493, PMID:30872481
  Location: Golgi apparatus membrane; Single-pass type II membrane protein
  Evidence for the pathway: curator inference (PMID:22528493, PMID:30872481)
Member: Bifunctional heparan sulfate N-deacetylase/N-sulfotransferase 2, gene NDST2, UniProt P52849, EC 3.5.1.-, 2.8.2.8
  alpha-D-glucosaminyl-[heparan sulfate](n) + 3'-phosphoadenylyl sulfate => N-sulfo-alpha-D-glucosaminyl-[heparan sulfate](n) + adenosine 3',5'-bisphosphate + 2 H(+) [RHEA:21980]
  N-acetyl-alpha-D-glucosaminyl-[heparan sulfate](n) + H2O => alpha-D-glucosaminyl-[heparan sulfate](n) + acetate [RHEA:70587] PMID:16343444
  Location: Golgi apparatus membrane; Single-pass type II membrane protein
  Function: Essential bifunctional enzyme that catalyzes both the N-deacetylation and the N-sulfation of glucosamine (GlcNAc) of the glycosaminoglycan in heparan sulfate (By similarity). Exhibits N-deacetylase activity (PubMed:16343444). Modifies the GlcNAc-GlcA disaccharide repeating sugar backbone to make N-sulfated heparosan, a prerequisite substrate for later modifications in heparin biosynthesis (By similarity). Plays a role in determining the extent and pattern of sulfation of heparan sulfate (By similarity). Required for the exosomal release of SDCBP, CD63 and syndecan (PubMed:22660413). Essential for the biosynthesis of sulfated heparin in mast cells, thereby enabling proper secretory granule formation and storage of mast-cell proteases (By similarity).
Member: Bifunctional heparan sulfate N-deacetylase/N-sulfotransferase 3, gene NDST3, UniProt O95803, EC 3.-.-.-, 2.8.2.8
  alpha-D-glucosaminyl-[heparan sulfate](n) + 3'-phosphoadenylyl sulfate = N-sulfo-alpha-D-glucosaminyl-[heparan sulfate](n) + adenosine 3',5'-bisphosphate + 2 H(+) [RHEA:21980] PMID:9915799
  Location: Golgi apparatus membrane; Single-pass type II membrane protein
  Evidence for the pathway: experimental (PMID:9915799)
Member: N-heparan sulfate sulfotransferase 4, gene NDST4, UniProt Q9H3R1, EC 2.8.2.8
  alpha-D-glucosaminyl-[heparan sulfate](n) + 3'-phosphoadenylyl sulfate = N-sulfo-alpha-D-glucosaminyl-[heparan sulfate](n) + adenosine 3',5'-bisphosphate + 2 H(+) [RHEA:21980] PMID:29158133
  Location: Golgi apparatus membrane; Single-pass type II membrane protein
Member: Xylosyltransferase 1, gene XYLT1, UniProt Q86Y38, EC 2.4.2.26
  L-seryl-[protein] + UDP-alpha-D-xylose = 3-O-(beta-D-xylosyl)-L-seryl-[protein] + UDP + H(+) [RHEA:50192] PMID:11087729, PMID:11099377, PMID:15294915, PMID:15461586, PMID:23982343, PMID:29681470
  Cofactors: a divalent metal cation
  Location: Golgi apparatus membrane; Single-pass type II membrane protein. Secreted
  Function: Catalyzes the first step in the biosynthesis of chondroitin sulfate and dermatan sulfate proteoglycans, such as DCN. Transfers D-xylose from UDP-D-xylose to specific serine residues of the core protein (PubMed:15461586, PubMed:17189265, PubMed:23982343, PubMed:24581741). Required for normal embryonic and postnatal skeleton development, especially of the long bones (PubMed:23982343, PubMed:24581741). Required for normal maturation of chondrocytes during bone development, and normal onset of ossification (By similarity).
  Evidence for the pathway: experimental (PMID:17189265)
Member: Xylosyltransferase 2, gene XYLT2, UniProt Q9H1B5, EC 2.4.2.26
  L-seryl-[protein] + UDP-alpha-D-xylose = 3-O-(beta-D-xylosyl)-L-seryl-[protein] + UDP + H(+) [RHEA:50192] PMID:17189265, PMID:18023272, PMID:25748573, PMID:26027496
  Cofactors: Mg(2+), Mn(2+)
  Location: Golgi apparatus membrane; Single-pass type II membrane protein. Secreted
  Function: Catalyzes the first step in the biosynthesis of chondroitin sulfate, heparan sulfate and dermatan sulfate proteoglycans, such as DCN. Transfers D-xylose from UDP-D-xylose to specific serine residues of the core protein.
  Evidence for the pathway: experimental (PMID:17189265, PMID:26027496)

Pathway: heparan sulfate biosynthesis (glycan metabolism) in Homo sapiens (Human).
